# hsa-miR-34c-3p
Organism: Homo sapiens
Identifier: MIMAT0004677

Regulation collected from pathway and interaction resources:
TP53 (Cellular tumor antigen p53) induces transcription of hsa-miR-34c-3p [TransmiR; PMID 17656095, 17823410, 19221490, 20170545, 21205967, 22020437, 22844244, 26886852]
E2F1 (Transcription factor E2F1) induces transcription of hsa-miR-34c-3p [TransmiR; PMID 26704889]
FOXO3 (Forkhead box protein O3) induces transcription of hsa-miR-34c-3p [TransmiR; PMID 25578861]
SNAI1 (Zinc finger protein SNAI1) represses transcription of hsa-miR-34c-3p [TransmiR; PMID 22134354]
SP1 (Transcription factor Sp1) induces transcription of hsa-miR-34c-3p [TransmiR; PMID 22074923]
ZEB1 (Zinc finger E-box-binding homeobox 1) represses transcription of hsa-miR-34c-3p [TransmiR; PMID 22134354]